The potential role of thioredoxin 1 and CD30 systems as multiple pathway targets and biomarkers in tumor therapy
The potential role of thioredoxin 1 and CD30 systems as multiple pathway targets and biomarkers in tumor therapy. Anna Maria Berghella, et al. Cancer Immunol Immunother. 2011 Oct;60(10):1373-1381. PMC3176405, F2

In tumors, an increase in Trx1 levels (1) leads to abnormal redox cellular regulation determining imbalance between oxidant and antioxidant Trx1(2) and between oxidized and reduced states of RCD30 (3), so establishing RCD30 inability to engage CD30L (4) and transducer signals of intracellular pathways for Treg/Th1/Th17 cytokine production (5). When levels of sCD30 (shed from the plasma membrane upon CD30L binding (6) increase (7), sCD30 binds to CD30L with high affinity blocking CD30/CD30L transmembrane signaling (8). Thus, abnormal increases in the levels of Trx1 and sCD30 (biomarkers 9 of extracellular pathways of Trx1/CD30 target) result in both deregulation of M and DC pathways of Treg/Th1/Th17 cytokine production (biomarkers 5 of intracellular pathways of Trx1/CD30 target) and immunological deficit: Th17 expansion and Treg and Th1-cell functional deficit
